iEcE24377_1341: Alternate Carbon Metabolism
Organism: Escherichia coli O139:H28 str. E24377A
196 reactions and 176 genes.

reaction | equation | compartment | EC | gene rule | PMID
3-hydroxycinnamate hydroxylase | 3-hydroxycinnamic acid + H+ + NADH + O2 → 2,3-dihydroxicinnamic acid + H2O + NAD+ | cytosol | 1.14.13.127 | mhpA [EcE24377A_0371] | -
2,3-dihydroxycinnamate 1,2-dioxygenase | 2,3-dihydroxicinnamic acid + O2 → H+ + 2-hydroxy-6-ketononatrienedioate | cytosol | 1.13.11.16 | mhpB [EcE24377A_0372] | -
2-hydroxy-6-ketononotrienedioate hydrolase | H2O + 2-hydroxy-6-ketononatrienedioate → Fumarate + H+ + 2-Oxopent-4-enoate | cytosol | 3.7.1.14 | mhpC [EcE24377A_0373] | -
2-oxopent-4-enoate hydratase | H2O + 2-Oxopent-4-enoate → 4-Hydroxy-2-oxopentanoate | cytosol | 4.2.1.80 | mhpD [EcE24377A_0374] | -
4-hydroxy-2-oxopentanoate aldolase | 4-Hydroxy-2-oxopentanoate → Acetaldehyde + Pyruvate | cytosol | 4.1.3.39, 4.1.2.n4 | mhpE [EcE24377A_0376] | -
Aldehyde dehydrogenase (acetaldehyde, NAD) | Acetaldehyde + H2O + NAD+ → Acetate + 2 H+ + NADH | cytosol | 1.2.1.3, 1.2.1.5 | puuC [EcE24377A_1510] | -
Aldehyde dehydrogenase (acetaldehyde, NADP) | Acetaldehyde + H2O + NADP+ → Acetate + 2 H+ + NADPH | cytosol | 1.2.1.4, 1.2.1.-, 1.2.1.5 | aldB [EcE24377A_4086] | -
2-dehydro-3-deoxy-6-phosphogalactonate aldolase | 2-Dehydro-3-deoxy-D-galactonate 6-phosphate ⇌ Glyceraldehyde 3-phosphate + Pyruvate | cytosol | 4.1.2.21, 4.1.2.55 | EcE24377A_4202 | -
Tagatose-bisphosphate aldolase | D-Tagatose 1,6-biphosphate ⇌ Dihydroxyacetone phosphate + Glyceraldehyde 3-phosphate | cytosol | 4.1.2.40 | (EcE24377A_3612 and agaY [EcE24377A_3619]) or (EcE24377A_2383 and EcE24377A_2384) | -
Glycerol-3-phosphate dehydrogenase (NADP) | Glycerol 3-phosphate + NADP+ ⇌ Dihydroxyacetone phosphate + H+ + NADPH | cytosol | 1.1.1.94 | EcE24377A_4112 | -
L-fuculose 1-phosphate aldolase | L-Fuculose 1-phosphate ⇌ Dihydroxyacetone phosphate + L-Lactaldehyde | cytosol | 4.1.2.17 | EcE24377A_3035 or fucA [EcE24377A_3105] | -
Rhamnulose-1-phosphate aldolase | L-Rhamnulose 1-phosphate ⇌ Dihydroxyacetone phosphate + L-Lactaldehyde | cytosol | 4.1.2.19 | rhaD [EcE24377A_4433] | -
Lactaldehyde dehydrogenase | H2O + L-Lactaldehyde + NAD+ → 2 H+ + L-Lactate + NADH | cytosol | 1.2.1.22 | aldA [EcE24377A_1596] | -
Lacaldehyde reductase (S-propane-1,2-diol forming) | H+ + L-Lactaldehyde + NADH ⇌ (S)-Propane-1,2-diol + NAD+ | cytosol | 1.1.1.77 | fucO [EcE24377A_3104] | -
S-Propane-1,2-diol facilitated transport | (S)-Propane-1,2-diol [extracellular space] ⇌ (S)-Propane-1,2-diol [cytosol] | several | - | pduF [EcE24377A_2278] | -
Methylisocitrate lyase | Methylisocitrate ⇌ Pyruvate + Succinate | cytosol | 4.1.3.30 | prpB [EcE24377A_0356] | -
Propanoyl-CoA: succinate CoA-transferase | Propanoyl-CoA + Succinate → Propionate (n-C3:0) + Succinyl-CoA | cytosol | 2.8.3.1 | scpC | -
Acetate-CoA ligase (ADP-forming) | ATP + CoA + Propionate (n-C3:0) → ADP + Phosphate + Propanoyl-CoA | cytosol | 6.2.1.13 | acsA [EcE24377A_4625] | -
2-methylcitrate synthase | H2O + Oxaloacetate + Propanoyl-CoA → 2-Methylcitrate + CoA + H+ | cytosol | 2.3.3.5 | prpC [EcE24377A_0357] | -
2-methylcitrate dehydratase | 2-Methylcitrate → Cis-2-Methylaconitate + H2O | cytosol | 4.2.1.79 | prpD [EcE24377A_0358] | -
2-methylisocitrate dehydratase | Cis-2-Methylaconitate + H2O ⇌ Methylisocitrate | cytosol | 4.2.1.99 | acnB [EcE24377A_0120] | -
Phosphate acetyltransferase | Phosphate + Propanoyl-CoA → CoA + Propanoyl phosphate | cytosol | 2.3.1.8, 2.3.1.222 | EcE24377A_2591 | -
Propionate kinase | ADP + Propanoyl phosphate ⇌ ATP + Propionate (n-C3:0) | cytosol | 2.7.2.15 | tdcD [EcE24377A_3589] | -
Methylmalonyl-CoA mutase | Succinyl-CoA → (S)-Methylmalonyl-CoA | cytosol | - | msm [EcE24377A_3244] | -
Methylmalonyl-CoA decarboxylase | H+ + (S)-Methylmalonyl-CoA → CO2 + Propanoyl-CoA | cytosol | 4.1.1.9, 4.1.1.41 | EcE24377A_3246 | -
Methylmalonyl-CoA mutase | Succinyl-CoA → (R)-Methylmalonyl-CoA | cytosol | 5.4.99.2 | msm [EcE24377A_3244] | -
3-(3-hydroxy-phenyl)propionate hydroxylase | 3-(3-hydroxy-phenyl)propionate + H+ + NADH + O2 → 3-(2,3-Dihydroxyphenyl)propanoate + H2O + NAD+ | cytosol | 1.14.13.127 | mhpA [EcE24377A_0371] | -
2,3-dihydroxypheylpropionate 1,2-dioxygenase | 3-(2,3-Dihydroxyphenyl)propanoate + O2 → H+ + 2-Hydroxy-6-oxonona-2,4-diene-1,9-dioate | cytosol | 1.13.11.16 | mhpB [EcE24377A_0372] | -
2-hydroxy-6-ketonona-2,4-dienedioic acid hydrolase | H2O + 2-Hydroxy-6-oxonona-2,4-diene-1,9-dioate → H+ + 2-Oxopent-4-enoate + Succinate | cytosol | 3.7.1.14 | mhpC [EcE24377A_0373] | -
Arabinose-5-phosphate isomerase | D-Ribulose 5-phosphate ⇌ D-Arabinose 5-phosphate | cytosol | 5.3.1.13 | kdsD [EcE24377A_3685] or gutQ [EcE24377A_2993] | -
Alpha-amylase | 1,4-alpha-D-glucan → Maltohexaose | cytosol | - | amyA [EcE24377A_2162] | -
Amylomaltase (maltohexaose) | Maltose + Maltohexaose → D-Glucose + Maltoheptaose | cytosol | 2.4.1.25 | malQ [EcE24377A_3892] | -
D-glucose O-acetyltransferase | Acetyl-CoA + D-Glucose ⇌ 6-Acetyl-D-glucose + CoA | cytosol | 2.3.1.79 | maa [EcE24377A_0494] | -
Xylose isomerase | D-Glucose ⇌ D-Fructose | cytosol | 5.3.1.5 | xylA [EcE24377A_4061] | -
Hexokinase (D-fructose:ATP) | ATP + D-Fructose → ADP + D-Fructose 6-phosphate + H+ | cytosol | 2.7.1.1, 2.7.1.4 | mak [EcE24377A_0421] | -
D-fructose 6-phosphate phosphatase | D-Fructose 6-phosphate + H2O → D-Fructose + Phosphate | cytosol | - | supH [EcE24377A_0893] | -
Mannose-6-phosphate isomerase | D-Mannose 6-phosphate ⇌ D-Fructose 6-phosphate | cytosol | 5.3.1.8 | manA [EcE24377A_1821] | -
Mannitol-1-phosphate 5-dehydrogenase | D-Mannitol 1-phosphate + NAD+ ⇌ D-Fructose 6-phosphate + H+ + NADH | cytosol | 1.1.1.17 | mtlD [EcE24377A_4099] | -
Sorbitol-6-phosphate dehydrogenase | NAD+ + D-Sorbitol 6-phosphate ⇌ D-Fructose 6-phosphate + H+ + NADH | cytosol | 1.1.1.140 | srlD [EcE24377A_2989] | -
Maltodextrin glucosidase (maltoheptaose) | H2O + Maltoheptaose → D-Glucose + Maltohexaose | cytosol | 3.2.1.20 | malZ [EcE24377A_0433] | -
Maltodextrin glucosidase (maltohexaose) | H2O + Maltohexaose → D-Glucose + Maltopentaose | cytosol | 3.2.1.20 | malZ [EcE24377A_0433] | -
Amylomaltase (maltopentaose) | Maltose + Maltopentaose → D-Glucose + Maltohexaose | cytosol | 2.4.1.25 | malQ [EcE24377A_3892] | -
Maltodextrin phosphorylase (maltohexaose) | Maltohexaose + Phosphate ⇌ D-Glucose 1-phosphate + Maltopentaose | cytosol | 2.4.1.1 | malP [EcE24377A_3893] | -
Maltodextrin phosphorylase (maltopentaose) | Maltopentaose + Phosphate ⇌ D-Glucose 1-phosphate + Maltotetraose | cytosol | 2.4.1.1 | malP [EcE24377A_3893] | -
Maltodextrin phosphorylase (maltoheptaose) | Maltoheptaose + Phosphate ⇌ D-Glucose 1-phosphate + Maltohexaose | cytosol | 2.4.1.1 | malP [EcE24377A_3893] | -
Phosphoglucomutase | D-Glucose 1-phosphate ⇌ D-Glucose 6-phosphate | cytosol | 5.4.2.2, 5.4.2.8, 5.4.2.5 | EcE24377A_2973 or pgm [EcE24377A_0716] | -
Fructoselysine phosphate deglycase | Fructoselysine Phosphate + H2O ⇌ D-Glucose 6-phosphate + L-Lysine | cytosol | - | EcE24377A_3841 | -
Alpha,alpha-trehalose-phosphate synthase (UDP-forming) | D-Glucose 6-phosphate + UDPglucose → H+ + Alpha,alpha'-Trehalose 6-phosphate + UDP | cytosol | 2.4.1.15 | otsA [EcE24377A_2128] | -
Trehalose-6-phosphate hydrolase | H2O + Alpha,alpha'-Trehalose 6-phosphate → D-Glucose 6-phosphate + D-Glucose | cytosol | 3.2.1.93, 3.2.1.122 | treC [EcE24377A_4811] | -
Trehalose-phosphatase | H2O + Alpha,alpha'-Trehalose 6-phosphate → Phosphate + Trehalose | cytosol | 3.1.3.12 | otsB [EcE24377A_2129] | -
Alpha,alpha-trehalase | H2O + Trehalose → 2 D-Glucose | cytosol | 3.2.1.28 | treF [EcE24377A_4007] | -
UDPglucose--hexose-1-phosphate uridylyltransferase | Alpha-D-Galactose 1-phosphate + UDPglucose ⇌ D-Glucose 1-phosphate + UDPgalactose | cytosol | 2.7.7.12 | galT [EcE24377A_0785] | -
UDPglucose 4-epimerase | UDPglucose ⇌ UDPgalactose | cytosol | 5.1.3.2 | galE [EcE24377A_0786] | -
Amylomaltase (maltotetraose) | Maltose + Maltotetraose → D-Glucose + Maltopentaose | cytosol | 2.4.1.25 | malQ [EcE24377A_3892] | -
Maltodextrin glucosidase (maltopentaose) | H2O + Maltopentaose → D-Glucose + Maltotetraose | cytosol | 3.2.1.20, 3.2.1.74 | malZ [EcE24377A_0433] | -
Maltodextrin glucosidase (maltotetraose) | H2O + Maltotetraose → D-Glucose + Maltotriose | cytosol | - | malZ [EcE24377A_0433] | -
Amylomaltase (maltotriose) | Maltose + Maltotriose → D-Glucose + Maltotetraose | cytosol | 2.4.1.25 | malQ [EcE24377A_3892] | -
Maltodextrin glucosidase (maltotriose) | H2O + Maltotriose → D-Glucose + Maltose | cytosol | 3.2.1.20 | malZ [EcE24377A_0433] | -
Maltose O-acetyltransferase | Acetyl-CoA + Maltose ⇌ Acetyl-maltose + CoA | cytosol | 2.3.1.79 | maa [EcE24377A_0494] | -
Alpha-amylase (periplasm) | 1,4-alpha-D-glucan → Maltohexaose | periplasm | - | malS [EcE24377A_4068] | -
Arbutin 6-phosphate glucohydrolase | Arbutin 6-phosphate + H2O → D-Glucose 6-phosphate + Hydroquinone | cytosol | 3.2.1.86 | bglA [EcE24377A_3228] | -
N-acetylmuramate 6-phosphate hydrolase | N-acetylmuramate 6-phosphate + H2O → N-Acetyl-D-glucosamine 6-phosphate + D-Lactate | cytosol | 4.2.1.126 | murQ [EcE24377A_2714] | -
N-acetylglucosamine-6-phosphate deacetylase | N-Acetyl-D-glucosamine 6-phosphate + H2O → Acetate + D-Glucosamine 6-phosphate | cytosol | 3.5.1.25 | nagA1 [EcE24377A_0702] | -
Glucosamine-6-phosphate deaminase | D-Glucosamine 6-phosphate + H2O → D-Fructose 6-phosphate + Ammonium | cytosol | 3.5.99.6 | nagB [EcE24377A_0703] | -
N-acetylmannosamine 6-phosphate epimerase | N-Acetyl-D-mannosamine 6-phosphate ⇌ N-Acetyl-D-glucosamine 6-phosphate | cytosol | 5.1.3.9 | EcE24377A_3705 | -
N-Acetylneuraminate lyase | N-Acetylneuraminate → N-Acetyl-D-mannosamine + Pyruvate | cytosol | 4.1.3.3 | nanA [EcE24377A_3707] | -
N-acetyl-D-mannosamine kinase | N-Acetyl-D-mannosamine + ATP → N-Acetyl-D-mannosamine 6-phosphate + ADP + H+ | cytosol | 2.7.1.60 | EcE24377A_3704 | -
Adenosine hydrolase | Adenosine + H2O → Adenine + D-Ribose | cytosol | 3.2.2.8, 3.2.2.7, 3.2.2.1 | rihC [EcE24377A_0030] | -
Ribokinase | ATP + D-Ribose → ADP + H+ + Alpha-D-Ribose 5-phosphate | cytosol | 2.7.1.15 | rbsK [EcE24377A_4268] | -
Phosphopentomutase | Alpha-D-Ribose 1-phosphate ⇌ Alpha-D-Ribose 5-phosphate | cytosol | 5.4.2.7, 5.4.2.2 | EcE24377A_3849 or deoB [EcE24377A_4982] | -
Ribose 5-phosphate phosphatase | H2O + Alpha-D-Ribose 5-phosphate → Phosphate + D-Ribose | cytosol | - | supH [EcE24377A_0893] | -
L-arabinose isomerase | L-Arabinose ⇌ L-Ribulose | cytosol | 5.3.1.4, 5.3.1.5 | araA [EcE24377A_0064] | -
L-ribulokinase (L-ribulose) | ATP + L-Ribulose → ADP + H+ + L-Ribulose 5-phosphate | cytosol | 2.7.1.16 | araB [EcE24377A_0065] | -
L-ribulose-phosphate 4-epimerase | L-Ribulose 5-phosphate ⇌ D-Xylulose 5-phosphate | cytosol | 5.1.3.4 | ulaF [EcE24377A_4759] or sgbE [EcE24377A_4080] or araD [EcE24377A_0063] | -
L-ascorbate 6-phosphate lactonase | L-ascorbate-6-phosphate + H2O → 3-keto-L-gulonate-6-phosphate + H+ | cytosol | 3.1.1.- | EcE24377A_4752 | -
3-keto-L-gulonate 6-phosphate decarboxylase | 3-keto-L-gulonate-6-phosphate + H+ → CO2 + L-Xylulose 5-phosphate | cytosol | 4.1.1.85 | EcE24377A_4757 or sgbH [EcE24377A_4078] | -
L-xylulose 5-phosphate 3-epimerase | L-Xylulose 5-phosphate → L-Ribulose 5-phosphate | cytosol | 5.-.-.-, 5.1.3.22 | ulaE [EcE24377A_4758] | -
Alcohol dehydrogenase (glycerol) | D-Glyceraldehyde + H+ + NADH ⇌ Glycerol + NAD+ | cytosol | 1.1.1.72, 1.1.1.21 | EcE24377A_0381 | -
Glycerol dehydrogenase | Glycerol + NAD+ → Dihydroxyacetone + H+ + NADH | cytosol | 1.1.1.6 | gldA [EcE24377A_4485] | -
Dihydroxyacetone phosphotransferase | Dihydroxyacetone + Phosphoenolpyruvate → Dihydroxyacetone phosphate + Pyruvate | cytosol | 2.7.1.121 | dhaK [EcE24377A_1346] and EcE24377A_1345 and dhaM [EcE24377A_1344] and ptsH [EcE24377A_2702] and ptsI [EcE24377A_2703] | -
Glycerol kinase | ATP + Glycerol → ADP + Glycerol 3-phosphate + H+ | cytosol | 2.7.1.30 | glpK [EcE24377A_4460] | -
Glycerol-3-phosphatase | Glycerol 3-phosphate + H2O → Glycerol + Phosphate | cytosol | 3.1.3.2, 3.1.3.21 | supH [EcE24377A_0893] | -
Aldehyde dehydrogenase (phenylacetaldehyde, NAD) | H2O + NAD+ + Phenylacetaldehyde ⇌ 2 H+ + NADH + Phenylacetic acid | cytosol | 1.2.1.5, 1.2.1.39 | feaB [EcE24377A_1570] | -
Phenylacetate-CoA ligase | ATP + CoA + Phenylacetic acid → AMP + Phenylacetyl-CoA + Diphosphate | cytosol | 6.2.1.30 | paaF [EcE24377A_1584] | -
Ring 1,2-phenylacetyl-CoA epoxidase (NADPH) | H+ + NADPH + O2 + Phenylacetyl-CoA → H2O + NADP+ + Ring 1,2-epoxyphenylacetyl-CoA | cytosol | - | paaG [EcE24377A_1573] and paaH [EcE24377A_1574] and paaI [EcE24377A_1575] and paaJ [EcE24377A_1576] and paaK [EcE24377A_1577] | -
Ring 1,2-epoxyphenylacetyl-CoA isomerase (oxepin-CoA forming) | Ring 1,2-epoxyphenylacetyl-CoA ⇌ 2-oxepin-2(3H)-ylideneacetyl-CoA | cytosol | - | paaB [EcE24377A_1579] | -
Oxepin-CoA hydrolase/ 3-oxo-5,6-dehydrosuberyl-CoA semialdehyde dehydrogenase (NADP+) | 2-oxepin-2(3H)-ylideneacetyl-CoA + 2 H2O + NADP+ → 3-oxo-5,6-dehydrosuberyl-CoA + 2 H+ + NADPH | cytosol | - | paaN [EcE24377A_1572] | -
3-oxo-5,6-dehydrosuberyl-CoA thiolase | 3-oxo-5,6-dehydrosuberyl-CoA + CoA → 2,3-dehydroadipyl-CoA + Acetyl-CoA | cytosol | 2.3.1.223 | paaB [EcE24377A_1579] and pcaF [EcE24377A_1582] | -
2,3-dehydroadipyl-CoA hydratase | 2,3-dehydroadipyl-CoA + H2O ⇌ (3S)-3-Hydroxyadipyl-CoA | cytosol | 4.2.1.17 | EcE24377A_1578 | -
3-hydroxyadipyl-CoA dehydrogenase (NAD+) | (3S)-3-Hydroxyadipyl-CoA + NAD+ ⇌ H+ + NADH + 3-Oxoadipyl-CoA | cytosol | 1.1.1.35, 1.1.1.157 | paaC [EcE24377A_1580] | -
3-oxoadipyl-CoA thiolase | CoA + 3-Oxoadipyl-CoA → Acetyl-CoA + Succinyl-CoA | cytosol | 2.3.1.16, 2.3.1.174 | pcaF [EcE24377A_1582] | -
Aldehyde dehydrogenase (propanal, NADP) | H2O + NADP+ + Propanal → 2 H+ + NADPH + Propionate (n-C3:0) | cytosol | - | aldB [EcE24377A_4086] | -
Aldehyde dehydrogenase (butanal, NAD) | Butanal + H2O + NAD+ → Butyrate (n-C4:0) + 2 H+ + NADH | cytosol | - | - | -
Allose 6-phosphate isomerase | D-Allose 6-phosphate ⇌ Allulose 6-phosphate | cytosol | 5.3.1.6 | rpiB | -
Allantoate amidohydrolase | Allantoate + 2 H2O + 2 H+ → CO2 + 2 Ammonium + (-)-Ureidoglycolate | cytosol | 3.5.3.9 | allC [EcE24377A_0554] | -
Ureidoglycolate dehydrogenase | NAD+ + (-)-Ureidoglycolate → H+ + NADH + Oxalureate | cytosol | 1.1.1.154, 1.1.1.350 | allD [EcE24377A_0555] | -
Cinnamate dioxygenase | Trans-Cinnamate + H+ + NADH + O2 → Cis-3-(3-carboxyethenyl)-3,5-cyclohexadiene-1,2-diol + NAD+ | cytosol | 1.14.12.19 | hcaE and hcaF [EcE24377A_2824] and hcaC [EcE24377A_2825] and hcaD [EcE24377A_2827] | -
2,3-dihydroxycinnamate dehydrogenase | Cis-3-(3-carboxyethenyl)-3,5-cyclohexadiene-1,2-diol + NAD+ → 2,3-dihydroxicinnamic acid + H+ + NADH | cytosol | 1.3.1.87 | hcaB [EcE24377A_2826] | -
2,3-diaminopropionate amonnia lyase | 2,3-diaminopropionate + H2O → 2 Ammonium + Pyruvate | cytosol | 4.3.1.15 | EcE24377A_3196 | -
Altronate hydrolase | D-Altronate → 2-Dehydro-3-deoxy-D-gluconate + H2O | cytosol | 4.2.1.7 | uxaA [EcE24377A_3559] | -
2-dehydro-3-deoxygluconokinase | 2-Dehydro-3-deoxy-D-gluconate + ATP → 2-Dehydro-3-deoxy-D-gluconate 6-phosphate + ADP + H+ | cytosol | 2.7.1.45, 2.7.1.178 | kdgK [EcE24377A_4014] | -
Diacetylchitobiose-6-phosphate hydrolase | Diacetylchitobiose-6-phosphate + H2O → N-Acetyl-D-glucosamine 6-phosphate + N-Acetyl-D-glucosamine | cytosol | - | chbF [EcE24377A_1955] | -
Cytidine hydrolase | Cytidine + H2O → Cytosine + D-Ribose | cytosol | 3.2.2.3, 3.2.2.8 | EcE24377A_2459 or EcE24377A_0679 or rihC [EcE24377A_0030] | -
D(-)-tartrate dehydratase | D-tartrate → H2O + Oxaloacetate | cytosol | 4.2.1.81 | fumA [EcE24377A_1820] | -
Dihydropteridine reductase | 6,7-Dihydropteridine + 3 H+ + NADPH → NADP+ + 5,6,7,8-tetrahydropteridine | cytosol | 1.5.1.34 | nfnB [EcE24377A_0596] | - Closed in the default model.
Dihydropteridine reductase (NADH) | 6,7-Dihydropteridine + 3 H+ + NADH → NAD+ + 5,6,7,8-tetrahydropteridine | cytosol | 1.5.1.34 | nfnB [EcE24377A_0596] | - Closed in the default model.
2,5-diketo-D-gluconate reductase | 2,5-diketo-D-gluconate + H+ + NADPH → 2-Dehydro-L-gulonate + NADP+ | cytosol | - | dkgB [EcE24377A_0213] or dkgA [EcE24377A_3480] | -
2-Dehydro-L-gulonate reductase to gluconate (NADH) | 2-Dehydro-L-gulonate + H+ + NADH → D-Gluconate + NAD+ | cytosol | - | tkrA [EcE24377A_4049] | -
Gluconokinase | ATP + D-Gluconate → 6-Phospho-D-gluconate + ADP + H+ | cytosol | 2.7.1.12 | gntK [EcE24377A_3915] | -
2-Dehydro-L-gulonate reductase to gluconate (NADPH) | 2-Dehydro-L-gulonate + H+ + NADPH → D-Gluconate + NADP+ | cytosol | - | tkrA [EcE24377A_4049] | -
2-dehydro-L-gulonate reductase (NADH) | 2-Dehydro-L-gulonate + H+ + NADH → L-Idonate + NAD+ | cytosol | - | tkrA [EcE24377A_4049] | -
2-dehydro-L-gulonate reductase (NADPH) | 2-Dehydro-L-gulonate + H+ + NADPH → L-Idonate + NADP+ | cytosol | - | tkrA [EcE24377A_4049] | -
2,5-diketo-D-gluconate reductase (NADH) | 2,5-diketo-D-gluconate + H+ + NADH → 5-Dehydro-D-gluconate + NAD+ | cytosol | - | tkrA [EcE24377A_4049] | -
2,5-diketo-D-gluconate reductase (NADPH) | 2,5-diketo-D-gluconate + H+ + NADPH → 5-Dehydro-D-gluconate + NADP+ | cytosol | 1.1.1.215 | tkrA [EcE24377A_4049] | -
2,3 dioxo-L-gulonate reductase | 2,3-Dioxo-L-gulonate + H+ + NADH → 3-Dehydro-L-gulonate + NAD+ | cytosol | 1.1.1.130 | dlgD [EcE24377A_4072] | -
3-keto-L-gulonate kinase | 3-Dehydro-L-gulonate + ATP → 3-keto-L-gulonate-6-phosphate + ADP + H+ | cytosol | 2.7.1.53 | lyx [EcE24377A_4077] | -
Fructoselysine 3-epimerase | Psicoselysine ⇌ Fructoselysine | cytosol | - | EcE24377A_3842 | -
Fructoselysine Kinase | ATP + Fructoselysine → ADP + Fructoselysine Phosphate + H+ | cytosol | - | EcE24377A_3843 | -
Fructose-1-phosphate kinase | ATP + D-Fructose 1-phosphate → ADP + D-Fructose 1,6-bisphosphate + H+ | cytosol | 2.7.1.56 | fruK [EcE24377A_2465] | -
Galactarate dehydratase | D-Galactarate → 5-Dehydro-4-deoxy-D-glucarate + H2O | cytosol | 4.2.1.42 | garD [EcE24377A_3608] | -
5-dehydro-4-deoxyglucarate aldolase | 5-Dehydro-4-deoxy-D-glucarate → 2-Hydroxy-3-oxopropanoate + Pyruvate | cytosol | 4.1.2.20 | garL [EcE24377A_3604] | -
Hydroxypyruvate isomerase | Hydroxypyruvate ⇌ 2-Hydroxy-3-oxopropanoate | cytosol | 5.3.1.22 | hyi [EcE24377A_0545] | -
Tartronate semialdehyde reductase | 2-Hydroxy-3-oxopropanoate + H+ + NADH ⇌ (R)-Glycerate + NAD+ | cytosol | 1.1.1.60 | EcE24377A_0546 or garR [EcE24377A_3603] | -
L-galactonate oxidoreductase | L-Galactonate + NAD+ → H+ + NADH + D-Tagaturonate | cytosol | 1.1.1. | EcE24377A_4951 | -
Glucuronate isomerase (D-galacturonate) | D-Galacturonate ⇌ D-Tagaturonate | cytosol | 5.3.1.12 | uxaC [EcE24377A_3560] | -
Tagaturonate reductase | D-Altronate + NAD+ ⇌ H+ + NADH + D-Tagaturonate | cytosol | 1.1.1.58 | uxaB [EcE24377A_1721] | -
Glycerol-2-phosphate phosphatase | Glycerol 2-phosphate + H2O → Glycerol + Phosphate | cytosol | 3.1.3.19 | suhB [EcE24377A_2818] | -
Glycerol 2-phosphate phosphatase (periplasmic) | Glycerol 2-phosphate + H2O → Glycerol + Phosphate | periplasm | 3.1.3.19 | aphA [EcE24377A_4607] | -
Galactonate dehydratase | D-Galactonate → 2-Dehydro-3-deoxy-D-galactonate + H2O | cytosol | 4.2.1.140, 4.2.1.6 | EcE24377A_4201 | -
2-dehydro-3-deoxygalactonokinase | 2-Dehydro-3-deoxy-D-galactonate + ATP → 2-Dehydro-3-deoxy-D-galactonate 6-phosphate + ADP + H+ | cytosol | 2.7.1.58, 2.7.1.178 | dgoK [EcE24377A_4203] | -
L-fucose isomerase | L-Fucose ⇌ L-fuculose | cytosol | 5.3.1.3 | fucI [EcE24377A_3107] | -
L-fuculokinase | ATP + L-fuculose → ADP + L-Fuculose 1-phosphate + H+ | cytosol | 2.7.1.51 | fucK [EcE24377A_3108] | -
Aldose-1-epimerase | Beta D-Galactose → D-Galactose | periplasm | 5.1.3.3 | galM [EcE24377A_0783] | -
A-galactosidase (melibiose) | H2O + Melibiose → D-Galactose + D-Glucose | cytosol | 3.2.1.22 | melA [EcE24377A_4673] | -
Galactokinase | ATP + D-Galactose ⇌ ADP + Alpha-D-Galactose 1-phosphate + H+ | cytosol | 2.7.1.6 | wcaK [EcE24377A_2337] or galK [EcE24377A_0784] | -
Glucarate dehydratase | D-Glucarate → 5-Dehydro-4-deoxy-D-glucarate + H2O | cytosol | 4.2.1.40 | EcE24377A_3092 or EcE24377A_3091 | -
Galactitol-1-phosphate dehydrogenase | Galactitol 1-phosphate + NAD+ ⇌ H+ + NADH + D-Tagatose 6-phosphate | cytosol | 1.1.1.251 | gatD [EcE24377A_2379] | -
Phosphofructokinase | ATP + D-Tagatose 6-phosphate → ADP + H+ + D-Tagatose 1,6-biphosphate | cytosol | 2.7.1.11, 2.7.1.144, 2.7.1.56 | pfkA [EcE24377A_4449] | -
Glucuronate isomerase (D-glucuronate) | D-Glucuronate ⇌ D-Fructuronate | cytosol | 5.3.1.12 | uxaC [EcE24377A_3560] | -
Mannonate oxidoreductase | D-Mannonate + NAD+ ⇌ D-Fructuronate + H+ + NADH | cytosol | 1.1.1.57 | EcE24377A_4921 | -
Hydroxypyruvate reductase (NADH) | H+ + Hydroxypyruvate + NADH → (R)-Glycerate + NAD+ | cytosol | 1.1.1.26, 1.1.1.29, 1.1.1.81 | ghrA or tkrA [EcE24377A_4049] | -
Hydroxypyruvate reductase (NADPH) | H+ + Hydroxypyruvate + NADPH → (R)-Glycerate + NADP+ | cytosol | 1.1.1.79, 1.1.1.81 | ghrA or tkrA [EcE24377A_4049] | -
B-galactosidase | H2O + Lactose → D-Galactose + D-Glucose | cytosol | 3.2.1.23, 3.2.1.108 | lacZ [EcE24377A_0368] | -
B-galactosidase | H2O + Lactose → D-Galactose + D-Glucose | periplasm | 3.2.1.23, 3.2.1.108 | bglX [EcE24377A_2421] | -
2-O-alpha-mannosyl-6-phosphate-D-glycerate hydrolase | H2O + 2(alpha-D-Mannosyl-6-phosphate)-D-glycerate → (R)-Glycerate + D-Mannose 6-phosphate | cytosol | 3.2.1.170 | EcE24377A_0758 | -
Mannose 6-phosphate phosphatase | H2O + D-Mannose 6-phosphate → D-Mannose + Phosphate | cytosol | - | supH [EcE24377A_0893] | -
Hexokinase (D-mannose:ATP) | ATP + D-Mannose → ADP + H+ + D-Mannose 6-phosphate | cytosol | 2.7.1.1, 2.7.1.7 | - | -
Phosphomannomutase | D-Mannose 1-phosphate ⇌ D-Mannose 6-phosphate | cytosol | 5.4.2.8 | EcE24377A_2340 | -
Lyxose isomerase | L-Lyxose → L-Xylulose | cytosol | 5.3.1.- | rhaA [EcE24377A_4434] | -
L-xylulokinase | ATP + L-Xylulose → ADP + H+ + L-Xylulose 5-phosphate | cytosol | 2.7.1.53 | araB [EcE24377A_0065] or lyx [EcE24377A_4077] | -
Malate decarboxylating oxidoreductase (decarboxylating) | D-Malate + NAD+ → CO2 + NADH + Pyruvate | cytosol | 1.1.1.83 | ttuC [EcE24377A_2026] | -
D-mannonate hydrolyase | D-Mannonate → 2-Dehydro-3-deoxy-D-gluconate + H2O | cytosol | 4.2.1.8 | uxuA [EcE24377A_4920] | -
2-Oxobutanoate formate lyase | 2-Oxobutanoate + CoA → Formate + Propanoyl-CoA | cytosol | 2.3.1.54 | ((pflA [EcE24377A_0980] and pflB2 [EcE24377A_1000]) and grcA [EcE24377A_2866]) or (pflA [EcE24377A_0980] and pflB2 [EcE24377A_1000]) or (pflA [EcE24377A_0980] and pflB1 [EcE24377A_3588]) | -
Formyl-CoA Transferase | Formyl-CoA(4-) + Oxalate ⇌ Formate + Oxalyl-CoA | cytosol | 2.8.3.16 | frc [EcE24377A_2662] | -
Oxalyl-CoA decarboxylase | H+ + Oxalyl-CoA → CO2 + Formyl-CoA(4-) | cytosol | 4.1.1.8 | EcE24377A_2661 | -
Phosphoglycolate phosphatase | 2-Phosphoglycolate + H2O → Glycolate + Phosphate | cytosol | 3.1.3.18 | gph [EcE24377A_3854] | -
Glycolate oxidase | Glycolate + Ubiquinone-8 → Glyoxylate + Ubiquinol-8 | cytosol | - | glcD [EcE24377A_3439] and glcF [EcE24377A_3437] and glcE [EcE24377A_3438] | -
Glycolate oxidase | Glycolate + Menaquinone 8 → Glyoxylate + Menaquinol 8 | cytosol | - | glcD [EcE24377A_3439] and glcF [EcE24377A_3437] and glcE [EcE24377A_3438] | -
Glycolate oxidase | 2-Demethylmenaquinone 8 + Glycolate → 2-Demethylmenaquinol 8 + Glyoxylate | cytosol | - | glcD [EcE24377A_3439] and glcF [EcE24377A_3437] and glcE [EcE24377A_3438] | -
Phytase (periplasm) | 6 H2O + Myo-Inositol hexakisphosphate → Myo-Inositol + 6 Phosphate | periplasm | - | appA [EcE24377A_1096] | -
Phosphopentomutase 2 (deoxyribose) | 2-Deoxy-D-ribose 1-phosphate ⇌ 2-Deoxy-D-ribose 5-phosphate | cytosol | 5.4.2.7 | deoB [EcE24377A_4982] | -
Deoxyribose-phosphate aldolase | 2-Deoxy-D-ribose 5-phosphate → Acetaldehyde + Glyceraldehyde 3-phosphate | cytosol | 4.1.2.4 | deoC [EcE24377A_4980] | -
Phenylpropanoate Dioxygenase | H+ + NADH + O2 + Phenylpropanoate → Cis-3-(3-carboxyethyl)-3,5-cyclohexadiene-1,2-diol + NAD+ | cytosol | 1.14.12.19 | hcaE and hcaF [EcE24377A_2824] and hcaC [EcE24377A_2825] and hcaD [EcE24377A_2827] | -
2,3-dihydroxyphenylpropionate dehydrogenase | Cis-3-(3-carboxyethyl)-3,5-cyclohexadiene-1,2-diol + NAD+ → 3-(2,3-Dihydroxyphenyl)propanoate + H+ + NADH | cytosol | 1.3.1.87 | hcaB [EcE24377A_2826] | -
L-rhamnose isomerase | L-Rhamnose ⇌ L-Rhamnulose | cytosol | 5.3.1.14 | rhaA [EcE24377A_4434] | -
Rhamnulokinase | ATP + L-Rhamnulose → ADP + H+ + L-Rhamnulose 1-phosphate | cytosol | 2.7.1.5 | rhaB [EcE24377A_4435] | -
Ribose 1-phosphokinase | ATP + Alpha-D-Ribose 1-phosphate → ADP + H+ + D-Ribose 1,5-bisphosphate | cytosol | - | - | -
Ribose-1,5-bisphosphokinase | ATP + D-Ribose 1,5-bisphosphate → ADP + 5-Phospho-alpha-D-ribose 1-diphosphate | cytosol | 2.7.4.23 | phnN [EcE24377A_4648] | -
Ribose 5-phosphate phosphatase | H2O + Alpha-D-Ribose 5-phosphate → Phosphate + D-Ribose | periplasm | - | aphA [EcE24377A_4607] | -
L(+)-tartrate dehydratase | L-tartrate → H2O + Oxaloacetate | cytosol | 4.2.1.32 | ddtA [EcE24377A_3525] and ttdB [EcE24377A_3526] | -
Taurine dioxygenase | 2-Oxoglutarate + O2 + Taurine → Aminoacetaldehyde + CO2 + H+ + Sulfite + Succinate | cytosol | 1.14.11.17 | tauD [EcE24377A_0392] | -
Alpha,alpha-trehalase (periplasm) | H2O + Trehalose → 2 D-Glucose | periplasm | 3.2.1.28 | treA [EcE24377A_1343] | -
UDP-N-acetyl-D-galactosamine pyrophosphohydrolase (periplasm) | H2O + UDP-N-acetyl-D-galactosamine → N-Acetyl-D-galactosamine 1-phosphate + 2 H+ + UMP | periplasm | 3.6.1.45 | ushA [EcE24377A_0519] | -
N-acetyl-D-galactosamine 1-phosphatase (periplasm) | N-Acetyl-D-galactosamine 1-phosphate + H2O → N-Acetyl-D-galactosamine + Phosphate | periplasm | 3.1.3.10 | - | -
UDP-N-acetyl-D-glucosamine pyrophosphohydrolase (periplasm) | H2O + UDP-N-acetyl-D-glucosamine → N-Acetyl-D-glucosamine 1-phosphate + 2 H+ + UMP | periplasm | 3.6.1.45 | ushA [EcE24377A_0519] | -
N-acetyl-D-glucosamine 1-phosphatase (periplasm) | N-Acetyl-D-glucosamine 1-phosphate + H2O → N-Acetyl-D-glucosamine + Phosphate | periplasm | 3.1.3.10 | - | -
Xylose isomerase | D-Xylose ⇌ D-Xylulose | cytosol | 5.3.1.5 | xylA [EcE24377A_4061] | -
Xylulokinase | ATP + D-Xylulose → ADP + H+ + D-Xylulose 5-phosphate | cytosol | 2.7.1.17 | araB [EcE24377A_0065] or xylB [EcE24377A_4060] | -
Chitobiose-6-phosphate hydrolase | Chitobiose-6-phosphate + H2O → N-Acetyl-D-glucosamine 6-phosphate + N-Acetyl-D-glucosamine | cytosol | - | chbF [EcE24377A_1955] | - Closed in the default model.
UDPgalactose pyrophosphohydrolase | H2O + UDPgalactose → Alpha-D-Galactose 1-phosphate + 2 H+ + UMP | periplasm | 3.6.1.45 | ushA [EcE24377A_0519] | -
D-galactose 1-phosphatase | Alpha-D-Galactose 1-phosphate + H2O → D-Galactose + Phosphate | periplasm | 3.1.3.94 | agp [EcE24377A_1120] | -
UDPglucose pyrophosphohydrolase | H2O + UDPglucose → D-Glucose 1-phosphate + 2 H+ + UMP | periplasm | 3.6.1.8, 3.6.1.45, 3.6.1.9 | ushA [EcE24377A_0519] | -
UDP-D-glucuronate pyrophosphohydrolase (periplasm) | H2O + UDP-D-glucuronate → D-Glucuronate 1-phosphate + 2 H+ + UMP | periplasm | - | ushA [EcE24377A_0519] | -
Glucuronate 1-phosphate phosphatase (periplasm) | D-Glucuronate 1-phosphate + H2O → D-Glucuronate + Phosphate | periplasm | - | - | -
D Tagatose 1 phosphate kinase | ATP + D-Tagatose-1-phosphate → ADP + H+ + D-Tagatose 1,6-biphosphate | cytosol | - | pfkB [EcE24377A_1943] | -
Sucrose hydrolyzing enzyme | H2O + Sucrose → D-Fructose + D-Glucose | cytosol | 3.2.1.26, 3.2.1.10, 2.4.1.9, 2.4.1.10, 3.2.1.48, 3.2.1.20, 2.4.1.4 | EcE24377A_2649 | -
Salicin hydrolase | H2O + Salicin → 2-(Hydroxymethyl)phenol + D-Glucose | cytosol | 3.2.1.21 | EcE24377A_1735 | -
Uridine hydrolase | H2O + Uridine → D-Ribose + Uracil | cytosol | 3.2.2.3 | EcE24377A_2459 or EcE24377A_0679 or rihC [EcE24377A_0030] | -
Cellobiose hydrolase | Cellobiose 6 phosphate → D-Glucose 6-phosphate + D-Glucose | cytosol | 3.2.1.86 | EcE24377A_1735 | -
Cellobiose hydrolase | Cellobiose → 2 D-Glucose | cytosol | 3.2.1.21, 3.2.1.74 | EcE24377A_1735 | -
L-fucose isomerase | D Arabinose ⇌ D-Ribulose | cytosol | 5.3.1.3 | fucI [EcE24377A_3107] | -
Galactosamine-6-phosphate isomerase | N Acetyl D galactosamine 6 phosphate → D-Tagatose 6-phosphate | cytosol | - | agaI [EcE24377A_3623] | -
Gamma-glutamyl-gamma aminobutyric acid dehydrogenase | Gamma-glutamyl-gamma-butyraldehyde + H2O + NADP+ ⇌ Gamma-glutamyl-gamma aminobutyric acid + 2 H+ + NADPH | cytosol | 1.2.1.- | puuC [EcE24377A_1510] | -
Gamma-glutamyl-gamma-aminobutyric acid hydrolase | Gamma-glutamyl-gamma aminobutyric acid + H2O → 4-Aminobutanoate + L-Glutamate | cytosol | 3.5.1.94 | puuD [EcE24377A_1508] | -
Gamma glutamyl putrescine synthase | ATP + L-Glutamate + Putrescine → ADP + Gamma-glutamyl-putrescine + H+ + Phosphate | cytosol | 6.3.1.11 | puuA [EcE24377A_1506] | -
Gamma glutamyl putrescine oxidase | Gamma-glutamyl-putrescine + H2O + O2 → Gamma-glutamyl-gamma-butyraldehyde + Hydrogen peroxide + Ammonium | cytosol | - | puuB [EcE24377A_1511] | -

Genes: tkrA, mhpA, lyx, kdsD, gutQ, amyA, malS, bglA, pcaF, acsA, murQ, nanA, rihC, nagA1, araA, EcE24377A_4752, EcE24377A_0381, feaB, puuC, aldB, rpiB, allC, hcaE, hcaF, hcaC, hcaD, EcE24377A_3196, uxaA, chbF, dgoK, kdgK, malQ, EcE24377A_4202, EcE24377A_2459, EcE24377A_0679, EcE24377A_1578, dhaK, EcE24377A_1345, dhaM, ptsH, ptsI, EcE24377A_3705, hcaB, EcE24377A_3704, deoC, mhpB, fumA, nfnB, dkgB, dkgA, dlgD, supH, EcE24377A_3842, EcE24377A_3843, frc, fruK, EcE24377A_3841, nagB, agp, garD, EcE24377A_4951, suhB, aphA, EcE24377A_4201, wcaK, galK, fucI, galM, melA, EcE24377A_4112, fucK, EcE24377A_3035, fucA, puuD, puuB, puuA, maa, garL, EcE24377A_3092, EcE24377A_3091, gldA, glcD, glcF, glcE, gatD, glpK, gntK, paaC, mak, mhpC, uxaC, mhpE, hyi, ghrA, EcE24377A_4757, sgbH, lacZ, bglX, aldA, fucO, manA, EcE24377A_4921, EcE24377A_0758, prpD, prpB, prpC, rhaA, mtlD, ttuC, acnB, malZ, malP, EcE24377A_3246, msm, uxuA, paaG, paaH, paaI, paaJ, paaK, paaF, pflA, pflB2, grcA, pflB1, gph, EcE24377A_2973, pgm, pfkA, appA, mhpD, EcE24377A_3849, deoB, EcE24377A_2340, tdcD, scpC, EcE24377A_2591, EcE24377A_2661, paaN, rhaB, rhaD, paaB, phnN, rbsK, araB, ulaF, sgbE, araD, srlD, uxaB, ddtA, ttdB, tauD, treC, otsB, otsA, EcE24377A_3612, agaY, EcE24377A_2383, EcE24377A_2384, treF, treA, EcE24377A_0546, garR, ushA, ulaE, xylA, xylB, galE, pfkB, galT, EcE24377A_2649, EcE24377A_1735, allD, pduF, agaI